Organism: Homo sapiens
Source: HGNC, mainclass

Members (10):
1. PSG1, PSG11, PSG2, PSG3, PSG4, PSG5, PSG6, PSG7, PSG8, PSG9

Category: Pregnancy specific glycoproteins